Reaction: dTDP-3-amino-2,3,6-trideoxy-C-methyl-D-erythro-hexopyranos-4-ulose 5-epimerase
KEGG reaction R06628

## Equation
dTDP-3-amino-2,3,6-trideoxy-C-methyl-D-erythro-hexopyranos-4-ulose <=> dTDP-L-4-oxovancosamine

## Compounds
- dTDP-3-amino-2,3,6-trideoxy-C-methyl-D-erythro-hexopyranos-4-ulose (C12319, C17H27N3O13P2)
- dTDP-L-4-oxovancosamine (C12320, C17H27N3O13P2)

## Substrate-product pairs
- dTDP-3-amino-2,3,6-trideoxy-C-methyl-D-erythro-hexopyranos-4-ulose / dTDP-L-4-oxovancosamine (RC01518)

## Pathways
- Biosynthesis of vancomycin group antibiotics (map01055)
- Metabolic pathways (map01100)
- Biosynthesis of secondary metabolites (map01110)
- Biosynthesis of nucleotide sugars (map01250)

## Enzymes
- (EC 5.1.3.-)

## Orthologs
- 5-epimerase (evaD, eryBVII, K16438)

## Comment
- epimerase,EvaD
